APEH: innate immunity interactions
Curated in InnateDB. Organism: Homo sapiens.

APEH interacts with IST1 (physical association). two hybrid, PMID 25416956
APEH interacts with LGALS8 (physical association). two hybrid, PMID 25416956